Curated chemical-gene interactions, Comparative Toxicogenomics Database
Organism: Cydia pomonella

The compound results in increased expression of mRNA:
- GSTD1 (PMID 24827500)

Interactions in context:
- GSTD1 protein results in increased metabolism of the compound (PMID 24827500)

Effects on cell and tissue processes:
- the compound affects glutathione transferase activity (PMID 24827500)
- the compound results in decreased glutathione transferase activity (PMID 24827500)

Compound: cyhalothrin (MeSH C037304)
